Formylpeptide receptors
Class: G protein-coupled receptor

Members:
1. FPR1: FPR1 (formyl peptide receptor 1)
2. FPR2: FPR2 (formyl peptide receptor 2)
3. FPR3: FPR3 (formyl peptide receptor 3)